Curated chemical-gene interactions, Comparative Toxicogenomics Database
Organism: Caenorhabditis elegans

Effects on cell and tissue processes:
- the compound inhibits the reaction [Isoflurane results in decreased chemosensory behavior] (PMID 30639121)
- the compound inhibits the reaction [Isoflurane results in decreased chemotaxis] (PMID 30639121)

Compound: Serine (MeSH D012694)
